TCN1: pathway-derived functional interactions
Reactome functional interaction network. Organism: Homo sapiens.

- TCN1 is acted on by [catalysis] CTRB1, CTRB2, PRSS1, PRSS3.